Linkage between inflammation and fibrosis in muscular dystrophies: The axis autotaxin–lysophosphatidic acid as a new therapeutic target?
The linkage between inflammation and fibrosis in muscular dystrophies: The axis autotaxin–lysophosphatidic acid as a new therapeutic target?. Felipe S. Gallardo, et al. J Cell Commun Signal. 2021 Sep;15(3):317-334. PMC8222483, F2

The interplay between CCN2/CTGF regulatory signaling pathways. Different signaling pathways of varying nature can converge to regulate the pro-fibrotic factor CCN2. For instance, the serine/threonine kinase receptor activatied by TGF-β signaling promotes Smad2/3-dependent induction of CCN2, a response synergistically potentiated by low oxygen availability. Such receptor activity is also required for LPA1/3-dependent LPA induction of CCN2. Adding more complexity, LPA-dependent signaling also requires JNK activation to induce CCN2, while Rho GTPase could be involved as well, being activated by LPA and the integrin/FAK axis. Furthermore, this axis also supports the effects of TGF-β and LPA. Hippo/YAP/TAZ signaling pathway emerges as the central sensor of those responses because it can be modulated by different extracellular cues and it can induce CCN2. This pathway can feedforward into TGF-β/Smad signaling by reducing Smad7 levels. Importantly, the YAP/TAZ pathway is activated by GPCRs such as those that are part of the LPA/LPARs axis. Whether LPA and TGF-B1, coupled with the integrin/FAK axis, converge with YAP/TAZ to regulate CCN2 is unknown, but would add a new spatial component for the control their pro-fibrogenic activity. Created with biorender.com

Possible Homo sapiens genes, matched automatically to the figure's text: TGFBR3, SMAD2, SMAD3, SMAD7, SMAD4, LPA, RHO, SRC
Possible Mus musculus genes, matched automatically to the figure's text: Tgfbr3, Smad2, Smad3, Smad7, Smad4, Rho, Src
